WWP1
Organism: Homo sapiens

Complexes listed under this subunit:
WWP1 x2 [PDB; PDB:6j1y, PDB:9eqk]
HIVEP3-RUNX2-WWP1 complex: RUNX2, HIVEP3, WWP1 [CORUM; PMID 16728642]